NDC80 kinetochore complex

Organism: Homo sapiens

Subunits
Kinetochore protein NDC80 homolog (NDC80, UniProt O14777). Acts as a component of the essential kinetochore-associated NDC80 complex, which is required for chromosome segregation and spindle checkpoint activity. Required for kinetochore integrity and the organization of stable microtubule binding sites in the outer plate of the kinetochore.
Kinetochore protein Nuf2 (NUF2, UniProt Q9BZD4). Acts as a component of the essential kinetochore-associated NDC80 complex, which is required for chromosome segregation and spindle checkpoint activity. Required for kinetochore integrity and the organization of stable microtubule binding sites in the outer plate of the kinetochore.
Kinetochore protein Spc24 (SPC24, UniProt Q8NBT2). Acts as a component of the essential kinetochore-associated NDC80 complex, which is required for chromosome segregation and spindle checkpoint activity. Required for kinetochore integrity and the organization of stable microtubule binding sites in the outer plate of the kinetochore.
Kinetochore protein Spc25 (SPC25, UniProt Q9HBM1). Acts as a component of the essential kinetochore-associated NDC80 complex, which is required for chromosome segregation and spindle checkpoint activity. Required for kinetochore integrity and the organization of stable microtubule binding sites in the outer plate of the kinetochore.